Type: microRNA
Organism: Homo sapiens

Targets:
[this microRNA] increases the expression of CDH1 by post transcriptional regulation. PMID 26675258
[this microRNA] represses the expression of EDNRA by post transcriptional regulation. PMID 26675258
[this microRNA] represses the expression of SNAI1 by post transcriptional regulation. PMID 26675258
[this microRNA] destabilizes TEAD1 by post transcriptional regulation. PMID 38681790
[this microRNA] destabilizes UBE2E3 by post transcriptional regulation. PMID 39621672
[this microRNA] represses the expression of VEGFA by post transcriptional regulation. PMID 26675258
[this microRNA] represses the expression of VIM by post transcriptional regulation. PMID 26675258

Regulator: hsa-miR-30a-3p
Identifier: URS0000065D58_9606